SLC5A1 (solute carrier family 5 (sodium/glucose cotransporter), member 1)
Signalling relations curated in SPIKE. Organism: Homo sapiens.

Interacts with: EGFR (IP) [PMID 18455122]; HSPA1A (IP) [PMID 16713569]